Organism: Rickettsia prowazekii (strain Madrid E)

Sub-pathway: 5-aminolevulinate from glycine
Step 1 of 1: 5-aminolevulinate synthase, gene hemA (RP841), UniProt Q9ZCB8, EC 2.3.1.37
  succinyl-CoA + glycine + H(+) = 5-aminolevulinate + CO2 + CoA [RHEA:12921]
  Cofactors: pyridoxal 5'-phosphate

Sub-pathway: coproporphyrinogen-III from 5-aminolevulinate
Step 2 of 4: Porphobilinogen deaminase, gene hemC (RP466), UniProt Q9ZD77, EC 2.5.1.61
  4 porphobilinogen + H2O = hydroxymethylbilane + 4 NH4(+) [RHEA:13185]
  Cofactors: dipyrromethane
Step 4 of 4: Uroporphyrinogen decarboxylase, gene hemE (RP885), UniProt Q9ZC83, EC 4.1.1.37
  uroporphyrinogen III + 4 H(+) = coproporphyrinogen III + 4 CO2 [RHEA:19865]
  Location: Cytoplasm
  Function: Catalyzes the decarboxylation of four acetate groups of uroporphyrinogen-III to yield coproporphyrinogen-III.
  Evidence for the pathway: by sequence model

Sub-pathway: protoporphyrinogen-IX from coproporphyrinogen-III (O2 route)
Step 1 of 1: Oxygen-dependent coproporphyrinogen-III oxidase, gene hemF (RP882), UniProt Q9ZC86, EC 1.3.3.3
  coproporphyrinogen III + O2 + 2 H(+) = protoporphyrinogen IX + 2 CO2 + 2 H2O [RHEA:18257]
  Cofactors: a divalent metal cation
  Location: Cytoplasm
  Function: Involved in the heme biosynthesis. Catalyzes the aerobic oxidative decarboxylation of propionate groups of rings A and B of coproporphyrinogen-III to yield the vinyl groups in protoporphyrinogen-IX.
  Evidence for the pathway: by sequence model

Sub-pathway: protoporphyrin-IX from protoporphyrinogen-IX
Step 1 of 1: Protoporphyrinogen IX oxidase, gene RP883, UniProt Q9ZC85, EC 1.3.99.-
  protoporphyrinogen IX + 3 A = protoporphyrin IX + 3 AH2 [RHEA:62000]
  Cofactors: heme b
  Location: Cell membrane; Multi-pass membrane protein
  Evidence for the pathway: by similarity

Pathway: protoporphyrin-IX biosynthesis (porphyrin-containing compound metabolism) in Rickettsia prowazekii (strain Madrid E).
